Ommochrome biosynthesis in Drosophila yakuba (Fruit fly)

Class: Pigment biosynthesis

Member: Tryptophan 2,3-dioxygenase, gene v, UniProt B4PYW0, EC 1.13.11.11
  L-tryptophan + O2 = N-formyl-L-kynurenine [RHEA:24536]
  Cofactors: heme
  Evidence for the pathway: by sequence model
